Reaction: a deoxyribonucleic acid (MNXM162317) + ATP (MNXM3) = ADP (MNXM40333) + Double-Stranded-DNA-with-terminal-PO4s (MNXM740849) + phosphate (MNXM9)
Not balanced or not checked.

The same reaction in each source database:
- ModelSEED: ATP + DNA-N = ADP + Phosphate + Double-Stranded-DNA-with-terminal-PO4s

Names: type I restriction enzyme; 3.1.21.3-RXN.c; ATP-dependent DNase; adenosine triphosphate-dependent deoxyribonuclease; deoxyribonuclease (ATP- and S-adenosyl-L-methionine-dependent); deoxyribonuclease (adenosine triphosphate-hydrolyzing); restriction-modification system; type 1 site-specific deoxyribonuclease; type I site-specific deoxyribonuclease
EC numbers: 3.1.21.3 (type I site-specific deoxyribonuclease)
Source identifiers: ModelSEED rxn17816
MetaNetX MNXR174255
